MRPL16 (SGD:S000000134)
Organism: Saccharomyces cerevisiae S288C
Type: Gene Ontology causal activity model

Annotated activities:
- MRPL16 acts in mitochondrial translation [PMID 7478995]
- MRPL16 has structural constituent of ribosome [PMID 9151978]
Other statements:
- MRPL16 (located in mitochondrion) [PMID 24769239]
- MRPL16 (part of mitochondrial large ribosomal subunit) [PMID 7478995]